Caption: A) Normal baroreflex response following activation of inflammatory reflex pathway. B) Proposed SARS-CoV-2 mechanism for baroreflex impairment.A) A profound increase in parasympathetic nervous system (PNS) activity through the inflammatory reflex pathway would be anticipated to suppress the inflammatory response. Increased PNS activation would reduce heart rate (HR) while the inflammatory response would cause vasodilation. Baroreceptor (BR) unloading would reduce afferent firing to the nucleus tractus solitarius (NTS), eventually leading to reduce PNS and increase sympathetic nervous system (SNS) activity. Tachycardia and vasoconstriction would increase HR and blood pressure (BP).B) If the severe acute respiratory syndrome coronavirus-2 (SARS-CoV-2) can infiltrate the NTS and affect the central baroreflex arc then the efferent SNS outflow to the heart and vasculature may be impaired. The bradycardic effects of PNS activation and the vasodilatory responses to inflammation would persist, leading to reductions in HR and BP, and increase potential for syncope.Abbr. BR, baroreceptor; BP, blood pressure; HR, heart rate; NTS, nucleus tractus solitaries; PNS, parasympathetic nerve system; SNS, sympathetic nervous system; SARS-CoV-2; Severe acute respiratory syndrome coronavirus 2.
Paper: Syncope and silent hypoxemia in COVID-19: Implications for the autonomic field. Jacquie Baker, et al. Auton Neurosci. 2021 Nov;235:102842-102842. PMC8258030, F1
Pathway figure: Syncope and silent hypoxemia in COVID-19: Implications for the autonomic field
